Large1, Dmd, Dag1, Agrn mouse PMID:24753587
GO-CAM causal activity model. Organism: Mus musculus.

Activities:
1. activity of Dag1 [PMID 24753587]
   is causally upstream of or within response to muscle activity [PMID 24753587]
2. activity of Dag1 [PMID 24753587]
   is causally upstream of or within regulation of synaptic plasticity [PMID 24753587]
3. activity of Large1 [PMID 24753587]
   is causally upstream of or within regulation of synaptic plasticity [PMID 24753587]
4. activity of Agrn [PMID 24753587]
   is causally upstream of or within regulation of synaptic activity [PMID 24753587]
5. activity of Agrn [PMID 24753587]
   is causally upstream of or within protein transport [PMID 24753587]
6. activity of Dag1 [PMID 24753587]
   is causally upstream of or within protein transport [PMID 24753587]
7. activity of Dmd [PMID 24753587]
   is causally upstream of or within gene expression [PMID 24753587]
8. activity of Large1 [PMID 24753587]
   is causally upstream of or within gene expression [PMID 24753587]
9. activity of Dag1 [PMID 24753587]
   occurs in: postsynapse [PMID 24753587]
10. activity of Dag1 [PMID 24753587]
   occurs in: cell surface [PMID 24753587]

Gene products: Agrn, Dag1, Dmd, Large1